# phospholipid sn-1 acylhydrolase
EC 3.1.1.118
Class: Hydrolases > Acting on ester bonds > Carboxylic-ester hydrolases
Systematic name: phospholipid sn-1 acylhydrolase
Also called: phospholipase DDHD1; phosphatidic acid-preferring phospholipase A1; PA-PLA1; DDHD1 (gene name)

Reaction
- (1) a 1-phosphatidyl-1D-myo-inositol + H2O = a 2-acyl-sn-glycero-3-phospho-1D-myo-inositol + a fatty acid
- (2) a 1,2-diacyl-sn-glycerol 3-phosphate + H2O = a 2-acyl-sn-glycerol 3-phosphate + a fatty acid

Reactions in KEGG
- 1-Phosphatidyl-D-myo-inositol + H2O <=> 2-Acyl-sn-glycero-3-phospho-1D-myo-inositol + Fatty acid (R12795)
- Phosphatidate + H2O <=> 2-Acyl-sn-glycerol 3-phosphate + Fatty acid (R12796)

Substrates
- 1-phosphatidyl-1D-myo-inositol; H2O; 1,2-diacyl-sn-glycerol 3-phosphate

Products
- 2-acyl-sn-glycero-3-phospho-1D-myo-inositol; fatty acid; 2-acyl-sn-glycerol 3-phosphate

Comment
- The human enzyme shows broad specificity, and has a preference for phosphatidate over other phospholipids. Unlike EC 3.1.1.32, phospholipase A1, it is also active against phosphatidylinositol. It is not active towards acyl groups linked at the sn-2 position.

Orthologs
- phospholipase DDHD1 (DDHD1, K13619): human DDHD1

History
- EC 3.1.1.118 created 2021

References
- Yamashita A et al. Generation of lysophosphatidylinositol by DDHD domain containing 1 (DDHD1): Possible involvement of phospholipase D/phosphatidic acid in the activation of DDHD1. Biochim Biophys Acta 1801:711-20 (2010) PMID:20359546
- Baba T et al. Phosphatidic acid (PA)-preferring phospholipase A1 regulates mitochondrial dynamics. J Biol Chem 289:11497-11511 (2014) PMID:24599962
